Organism: Homo sapiens
Source: DisGeNet, disease

Members (7):
ALDH5A1, GLRA1, GNAL, KMT2B, PRKRA, THAP1, TOR1A

Category: Dystonias, Sporadic